EIF2AK2 (eukaryotic translation initiation factor 2 alpha kinase 2)
Homo sapiens, iPTMnet

Substrates (phosphorylation sites) (7):
- CDK1 (cyclin dependent kinase 1): Y4 (SIGNOR); PMID 20395957
- EIF2AK2 (eukaryotic translation initiation factor 2 alpha kinase 2): S242 (HPRD); T255 (HPRD); T258 (HPRD); T446 (HPRD); T451 (HPRD); Y101 (HPRD); Y162 (HPRD); Y293 (HPRD); S242 (SIGNOR); S83 (SIGNOR); T255 (SIGNOR); T258 (SIGNOR); T451 (SIGNOR); T88 (SIGNOR); T89 (SIGNOR); T90 (SIGNOR); Y101 (SIGNOR); Y162 (SIGNOR); Y293 (SIGNOR); S242 (UniProt); T255 (UniProt); T258 (UniProt); T446 (UniProt); T451 (UniProt); T88 (UniProt); T89 (UniProt); T90 (UniProt); Y101 (UniProt); Y162 (UniProt); Y293 (UniProt); PMID 8887659, 9528799, 20068231, 11337501, 16373505, 11152499
- EIF2S1 (eukaryotic translation initiation factor 2 subunit alpha): S52 (HPRD); S52 (SIGNOR); PMID 10542257, 16179258, 1677563, 9819435, 16179259
- NFKBIA (NFKB inhibitor alpha): S32 (HPRD); PMID 10723127, 8601309, 9214631, 9721103
- PPP2R5A (protein phosphatase 2 regulatory subunit B'alpha): S28 (HPRD); S28 (SIGNOR); PMID 10866685, 18957415
- STAT1 (signal transducer and activator of transcription 1): S727 (RLIMS-P); PMID 23597922
- TP53 (tumor protein p53): S392 (HPRD); S392 (SIGNOR); PMID 10348343, 10747897, 10884347, 19413330
